Organism: Homo sapiens
Source: CellTypist, cell subtype

Members (10):
1. CD24, CUX2, IGHE, IGLL1, MKI67, MME, SOX17, TCL1A, TRBV10-1, VPREB1

Category: Large pre-B cells